Gluconeogenesis in Syntrophotalea carbinolica (strain DSM 2380 / NBRC 103641 / GraBd1) (Pelobacter carbinolicus)

Class: Carbohydrate biosynthesis

Member: Fructose-1,6-bisphosphatase class 1, gene fbp (Pcar_1027), UniProt Q3A5T0, EC 3.1.3.11
  beta-D-fructose 1,6-bisphosphate + H2O = beta-D-fructose 6-phosphate + phosphate [RHEA:11064]
  Cofactors: Mg(2+)
  Location: Cytoplasm
  Evidence for the pathway: by sequence model
Member: Glucose-6-phosphate isomerase, gene pgi (Pcar_2367), UniProt Q3A201, EC 5.3.1.9
  alpha-D-glucose 6-phosphate = beta-D-fructose 6-phosphate [RHEA:11816]
  Location: Cytoplasm
  Function: Catalyzes the reversible isomerization of glucose-6-phosphate to fructose-6-phosphate.
  Evidence for the pathway: by sequence model
Member: Triosephosphate isomerase, gene tpiA (Pcar_1333), UniProt Q3A4X5, EC 5.3.1.1
  D-glyceraldehyde 3-phosphate = dihydroxyacetone phosphate [RHEA:18585]
  Location: Cytoplasm
  Evidence for the pathway: by sequence model
